penicillin-binding protein 3
KEGG ortholog K12553
Symbol: pbp3
EC: 3.4.-.-

Pathways:
* Peptidoglycan biosynthesis (map00550)
* Metabolic pathways (map01100)
* beta-Lactam resistance (map01501)

Functional classification:
* KEGG Orthology (KO) > Brite Hierarchies > Protein families: metabolism > Peptidoglycan biosynthesis and degradation proteins
* Peptidoglycan biosynthesis and degradation proteins > Peptidoglycan biosynthesis and degradation > DD-Transpeptidase (Class B PBP)

Cross-references:
* COG: COG0768
* GO: 0008658

References:
* Pinho MG et al. Cloning, characterization, and inactivation of the gene pbpC, encoding penicillin-binding protein 3 of Staphylococcus aureus. J Bacteriol 182:1074-9 (2000) PMID:10648534
